benthiocarb
Mus musculus, Comparative Toxicogenomics Database, MeSH C037925

Interactions in context:
- benthiocarb binds to and results in increased activity of NR1I2 protein (PMID 21115097)
